P(1),P(5)-di(adenosine-5'-)pentaphosphate
Mus musculus, Comparative Toxicogenomics Database, MeSH C012275

Effects on cell and tissue processes:
- [P(1),P(5)-di(adenosine-5'-)pentaphosphate results in increased negative regulation of kinase activity] which results in decreased adenosine kinase activity, in Myocytes, Cardiac, Cells, Cultured (PMID 11390963)
- AK1 gene mutant form inhibits the reaction [P(1),P(5)-di(adenosine-5'-)pentaphosphate inhibits the reaction [2,4-Dinitrophenol inhibits the reaction [Adenosine Triphosphate results in increased negative regulation of inward rectifier potassium channel activity]]], in Myocytes, Cardiac, Cells, Cultured (PMID 11390963)
- P(1),P(5)-di(adenosine-5'-)pentaphosphate inhibits the reaction [2,4-Dinitrophenol inhibits the reaction [Adenosine Triphosphate results in increased negative regulation of inward rectifier potassium channel activity]], in Myocytes, Cardiac, Cells, Cultured (PMID 11390963)
- P(1),P(5)-di(adenosine-5'-)pentaphosphate results in increased negative regulation of kinase activity, in Myocytes, Cardiac, Cells, Cultured (PMID 11390963)
